Esketamine/ketamine in cancers
Esketamine/Ketamine: Dual‐Action Mechanisms and Clinical Prospects beyond Anesthesia in Psychiatry, Immunology, and Oncology. Yinxin Wang, et al. Adv Sci (Weinh). 2026 Feb;13(7). PMC12866882, F5

Role of Esketamine/ketamine in cancers. In typical circumstances, glutamate released from presynaptic neurons enters the synaptic gap. Acting on NMDAR, glutamate increases the calcium ion concentration in postsynaptic neurons, thus activating CaMKII and MAPK signalling pathways and further promoting the activation of CREB protein in tumor cells. The subsequent expression of cFos is then induced by CREB protein, through the stimulation of Top2β activity, which in turn results in the formation of DNA double strand breaks in the promoter region of the target gene. In addition, glutamic acid can be exported from the cell by the XCT‐glutamic acid/cystine reverse transporter. Cystine, when added to the outside of the cell, can be reduced to cysteine, which can then be converted into GSH and, in turn, affect the MAPK pathway. Ketamine and esketamine inhibit this pathway by binding to NMDAR. Second, the study also suggests that the core skeleton protein GKAP1 of NMDAR may influence tumor progression by regulating downstream effector molecules such as HSF1 and FMRP. However, it remains to be demonstrated whether esketamine or ketamine act on this pathway
